Alpl (MGI:MGI:87983)
GO-CAM causal activity model. Organism: Mus musculus.

Annotated activities:
- Alpl has alkaline phosphatase activity; occurs in liver [direct assay: PMID 10787428]
- Alpl has alkaline phosphatase activity; occurs in CNS neuron (sensu Vertebrata) [direct assay: PMID 7533563]
- Alpl has alkaline phosphatase activity [sequence orthology: PMID 2133555]
- Alpl acts causally upstream of or within obsolete cellular response to organic cyclic compound [direct assay: PMID 15728361]
- Alpl acts causally upstream of or within developmental process involved in reproduction [genetic interaction: PMID 17540358]
- Alpl acts causally upstream of or within endochondral ossification (occurs in endochondral bone) [mutant phenotype: PMID 20684022]
- Alpl acts causally upstream of or within response to antibiotic [direct assay: PMID 2133555]
- Alpl has protein binding; input Rabl2; occurs in testis [physical interaction: PMID 23055941]
- Alpl has pyrophosphatase activity; occurs in bone [mutant phenotype: PMID 19874193]
- Alpl has pyrophosphatase activity [sequence orthology: GO_REF:0000008]
Other statements:
- Alpl (located in extracellular matrix (part of bone)) [direct assay: PMID 19874193]
- Alpl (located in extracellular membrane-bounded organelle (part of bone)) [direct assay: PMID 19874193]
- Alpl (located in plasma membrane (part of CNS neuron (sensu Vertebrata))) [direct assay: PMID 7533563]
- Alpl (located in plasma membrane (part of liver)) [direct assay: PMID 10787428]